Cholesterol Biosynthesis and Metabolism (SMP0070041, PW071057)

Organism: Saccharomyces cerevisiae
Category: Metabolite Pathway / Metabolic

Steps
1. Acetyl-CoA <=> Acetoacetyl-CoA + Coenzyme A; catalyst: acetyl-CoA C-acetyltransferase (ERG10); EC 2.3.1.9; in Endoplasmic Reticulum
2. Acetoacetyl-CoA + Water + Acetyl-CoA => 3-Hydroxy-3-methylglutaryl-CoA + Coenzyme A; catalyst: Hydroxymethylglutaryl-CoA synthase (ERG13); EC 2.3.3.10; in Endoplasmic Reticulum
3. 3-Hydroxy-3-methylglutaryl-CoA + NADPH => NADP + Mevalonic acid + Coenzyme A; catalyst: 3-hydroxy-3-methylglutaryl-coenzyme A reductase (HMG1, HMG2); EC 1.1.1.34; in Endoplasmic Reticulum
4. Adenosine triphosphate + Mevalonic acid => Mevalonic acid-5P + Adenosine diphosphate; catalyst: mevalonate kinase (ERG12); EC 2.7.1.36; in Endoplasmic Reticulum
5. Adenosine triphosphate + Mevalonic acid-5P => (R)-5-Diphosphomevalonic acid + Adenosine diphosphate; catalyst: Phosphomevalonate kinase (ERG8); EC 2.7.4.2; in Endoplasmic Reticulum
6. Adenosine triphosphate + (R)-5-Diphosphomevalonic acid => Carbon dioxide + Isopentenyl pyrophosphate + Adenosine diphosphate + Phosphate; catalyst: Diphosphomevalonate decarboxylase (MVD1); EC 4.1.1.33; in Endoplasmic Reticulum
7. Isopentenyl pyrophosphate => Dimethylallylpyrophosphate; catalyst: Isopentenyl-diphosphate Delta-isomerase (IDI1); in Endoplasmic Reticulum
8. Dimethylallylpyrophosphate + Isopentenyl pyrophosphate => Geranyl-PP + Pyrophosphate; catalyst: Farnesyl pyrophosphate synthase (ERG20); in Endoplasmic Reticulum
9. Geranyl-PP + Isopentenyl pyrophosphate => Farnesyl pyrophosphate + Pyrophosphate; catalyst: Farnesyl pyrophosphate synthase (ERG20); in Endoplasmic Reticulum
10. 2 Farnesyl pyrophosphate + NADPH => Squalene + NADP + 2 Pyrophosphate; catalyst: Squalene synthase (ERG9); EC 2.5.1.21; in Endoplasmic Reticulum
11. Squalene + Oxygen + NADPH => (S)-2,3-Epoxysqualene + Water + NADP; catalyst: squalene monooxygenase (ERG1); EC 1.14.13.132; in Endoplasmic Reticulum
12. (S)-2,3-Epoxysqualene => Lanosterol; catalyst: Lanosterol synthase (ERG7); EC 5.4.99.7; in Endoplasmic Reticulum
13. Lanosterol + 3 Oxygen + 3 NADPH => 4,4-Dimethylcholesta-8,14,24-trienol + 4 Water + 3 NADP + Formic acid; catalyst: Lanosterol 14-alpha demethylase (ERG11); EC 1.14.13.70; in Endoplasmic Reticulum
14. 4,4-Dimethylcholesta-8,14,24-trienol + NADPH => 4,4-Dimethyl-5a-cholesta-8,24-dien-3-b-ol + NADP; catalyst: Delta(14)-sterol reductase (ERG24); EC 1.3.1.70; in Endoplasmic Reticulum
15. 4,4-Dimethyl-5a-cholesta-8,24-dien-3-b-ol + Hydrogen Ion + Oxygen + NADPH => Water + 4α-hydroxymethyl-4β-methyl-5α-cholesta-8,24-dien-3β-ol + NADP; catalyst: Methylsterol monooxygenase (ERG25); in Endoplasmic Reticulum
16. 4α-hydroxymethyl-4β-methyl-5α-cholesta-8,24-dien-3β-ol + Hydrogen Ion + Oxygen + NADPH => Water + 4α-formyl-4β-methyl-5α-cholesta-8,24-dien-3β-ol + NADP; catalyst: Methylsterol monooxygenase (ERG25); in Endoplasmic Reticulum
17. 4α-formyl-4β-methyl-5α-cholesta-8,24-dien-3β-ol + Oxygen + NADPH => Water + NADP + 4β-methyl-4α-carboxy-cholesta-8,24-dien-3β-ol; catalyst: Methylsterol monooxygenase (ERG25); in Endoplasmic Reticulum
18. NADP + 4β-methyl-4α-carboxy-cholesta-8,24-dien-3β-ol => Carbon dioxide + 3-Keto-4-methylzymosterol + NADPH; catalyst: C-3 sterol dehydrogenase (ERG26); EC 1.1.1.170; in Endoplasmic Reticulum
19. Hydrogen Ion + 3-Keto-4-methylzymosterol + NADPH => 4a-Methylzymosterol + NADP; catalyst: 3-keto sterol reductase (ERG27); EC 1.1.1.270; in Endoplasmic Reticulum
20. 4a-Methylzymosterol + Hydrogen Ion + Oxygen + NADPH => Water + NADP + 4α-hydroxymethyl-5α-cholesta-8,24-dien-3β-ol; catalyst: Methylsterol monooxygenase (ERG25); in Endoplasmic Reticulum
21. Hydrogen Ion + Oxygen + NADPH + 4α-hydroxymethyl-5α-cholesta-8,24-dien-3β-ol => Water + NADP + 4α-formyl-5α-cholesta-8,24-dien-3β-ol; catalyst: Methylsterol monooxygenase (ERG25); in Endoplasmic Reticulum
22. Oxygen + NADPH + 4α-formyl-5α-cholesta-8,24-dien-3β-ol => Water + NADP + 4α-carboxy-5α-cholesta-8,24-dien-3β-ol; catalyst: Methylsterol monooxygenase (ERG25); in Endoplasmic Reticulum
23. NADP + 4α-carboxy-5α-cholesta-8,24-dien-3β-ol => Carbon dioxide + 5α-cholesta-8,24-dien-3-one + NADPH; catalyst: C-3 sterol dehydrogenase (ERG26); in Endoplasmic Reticulum
24. 5α-cholesta-8,24-dien-3-one + Hydrogen Ion + NADPH => NADP + Zymosterol; catalyst: 3-keto sterol reductase (ERG27); in Endoplasmic Reticulum
25. Zymosterol <=> 5a-cholesta-7,24-dien-3B-ol; catalyst: C-8 sterol isomerase (ERG2); in Endoplasmic Reticulum
26. 5a-cholesta-7,24-dien-3B-ol => 7-Dehydrodesmosterol; catalyst: C-5 sterol desaturase (ERG3); in Endoplasmic Reticulum
27. 7-Dehydrodesmosterol => Desmosterol; in Endoplasmic Reticulum
28. Desmosterol => Cholesterol; in Endoplasmic Reticulum
29. long-chain fatty acyl-CoA + Cholesterol <=> Cholesteryl ester + Coenzyme A; in Endoplasmic Reticulum
30. S-Adenosylmethionine + Zymosterol => Hydrogen Ion + fecosterol + S-Adenosylhomocysteine; catalyst: Sterol 24-C-methyltransferase (ERG6); EC 2.1.1.41; in Endoplasmic Reticulum
31. fecosterol => Episterol; catalyst: C-8 sterol isomerase (ERG2); EC 5.-.-.-; in Endoplasmic Reticulum
32. Episterol + ferrocytochrome c + Hydrogen Ion + Oxygen => Water + ferricytochrome c + 5,7,24(28)-Ergostatrienol; catalyst: C-5 sterol desaturase (ERG3); EC 1.14.19.20; in Endoplasmic Reticulum
33. Hydrogen Ion + 5,7,24(28)-Ergostatrienol + Oxygen + NADPH => Water + ergosta-5,7,22,24(28)-tetraen-3-β-ol + NADP; catalyst: C-22 sterol desaturase (ERG5); EC 1.14.19.41; in Endoplasmic Reticulum
34. ergosta-5,7,22,24(28)-tetraen-3-β-ol + Hydrogen Ion + NADPH => Ergosterol + NADP; catalyst: C-24 sterol reductase (ERG4); EC 1.3.1.71; in Endoplasmic Reticulum

Proteins
C-3 sterol dehydrogenase (ERG26, P53199); Methylsterol monooxygenase (ERG25, P53045); Hydroxymethylglutaryl-CoA synthase (ERG13, P54839); acetyl-CoA C-acetyltransferase (ERG10, P41338); C-22 sterol desaturase (ERG5, P54781); C-5 sterol desaturase (ERG3, P32353); C-24 sterol reductase (ERG4, P25340); 3-keto sterol reductase (ERG27, Q12452); C-8 sterol isomerase (ERG2, P32352); Sterol 24-C-methyltransferase (ERG6, P25087); mevalonate kinase (ERG12, P07277); 3-hydroxy-3-methylglutaryl-coenzyme A reductase 2 (HMG2, P12684); 3-hydroxy-3-methylglutaryl-coenzyme A reductase 1 (HMG1, P12683); Lanosterol synthase (ERG7, P38604); squalene monooxygenase (ERG1, P32476); Delta(14)-sterol reductase (ERG24, P32462); Lanosterol 14-alpha demethylase (ERG11, P10614); Isopentenyl-diphosphate Delta-isomerase (IDI1, P15496); Diphosphomevalonate decarboxylase (MVD1, P32377); Squalene synthase (ERG9, P29704); Farnesyl pyrophosphate synthase (ERG20, P08524); Phosphomevalonate kinase (ERG8, P24521)

Metabolites
(R)-5-Diphosphomevalonic acid; (S)-2,3-Epoxysqualene; 3-Hydroxy-3-methylglutaryl-CoA; 3-Keto-4-methylzymosterol; 4,4-Dimethyl-5a-cholesta-8,24-dien-3-b-ol; 4,4-Dimethylcholesta-8,14,24-trienol; 4a-Methylzymosterol; 4α-carboxy-5α-cholesta-8,24-dien-3β-ol; 4α-formyl-4β-methyl-5α-cholesta-8,24-dien-3β-ol; 4α-formyl-5α-cholesta-8,24-dien-3β-ol; 4α-hydroxymethyl-4β-methyl-5α-cholesta-8,24-dien-3β-ol; 4α-hydroxymethyl-5α-cholesta-8,24-dien-3β-ol; 4β-methyl-4α-carboxy-cholesta-8,24-dien-3β-ol; 5,7,24(28)-Ergostatrienol; 5a-cholesta-7,24-dien-3B-ol; 5α-cholesta-8,24-dien-3-one; 7-Dehydrodesmosterol; Acetoacetyl-CoA; Acetyl-CoA; Adenosine diphosphate; Adenosine triphosphate; Carbon dioxide; Cholesterol; Cholesteryl ester; Coenzyme A; Desmosterol; Dimethylallylpyrophosphate; Episterol; Ergosterol; Farnesyl pyrophosphate; Formic acid; Geranyl-PP; Hydrogen Ion; Isopentenyl pyrophosphate; Lanosterol; Mevalonic acid; Mevalonic acid-5P; NADP; NADPH; Oxygen; Phosphate; Pyrophosphate; S-Adenosylhomocysteine; S-Adenosylmethionine; Squalene; Water; Zymosterol; ergosta-5,7,22,24(28)-tetraen-3-β-ol; fecosterol; ferricytochrome c; ferrocytochrome c; long-chain fatty acyl-CoA

Description
The biosynthesis of Cholesterol starts with acetyl-CoA reacts with acetyl-CoA c-acetyltransferase resulting in the release of CoA acetoacetyl-CoA, The latter compound then reacts with an acetyl-coa through a hydroxymethylglutaryl-CoA synthase resulting in the release of 3-hydroxy-3-methylglutaryl-CoA. The latter compound in turn reacts with a NADPH through a 3-hydroxy-3-methylglutaryl-coenzyme A reductase resulting in the release of a NADP, Coenzyme A and Mevalonic acid. The latter is then phosphorylated by ATP through a mevalonate kinase resulting in the release of ADP and Mevalonic acid-5P which is then phosphorylated by ATP through a phosphomevalonate kinase resulting in the release of ADP and (S)-5-diphosphomevalonic acid. The latter compound in turn reacts with ATP through a diphosphomevalonic decarboxylase resulting in the release of phosphate, ADP, carbon dioxide and Isopentenyl pyrophosphate. The latter compound in turn reacts with isopentenyl diphosphate delta isomerase resulting in the release of dimethylallylpyrophosphate. The latter compound then reacts with isopentenyl pyrophosphate through a farnesyl pyrophosphate synthase resulting in the release of Geranyl-PP. The latter then reacts with an isopentenyl pyrophosphate through farnesyl pyrophosphate synthase resulting in the release of pyrophospate and farnesyl pyrophosphate. Farnesyl pyrophosphate then reacts with NADPH through a squalene synthase in order to produce squalene while also releasing two phosphates and NADP. Squalene then reacts with oxygen and NADPH through a squalene monooxygenase resulting in the release of water, NADP and (S)-2,3-epoxysqualene. The latter in turn reacts with lanosterol synthase resulting in the release of lanosterin. Lanosterin then reacts with oxygen and NADPH through a lanosterol 14-alpha demethylase resulting in the release of formic acid, water, NADP and 4,4-dimethylcholesta-8,14,24-trienol. The latter compound in turn is reduced by an NADPH through a Delta (14)-sterol reductase resulting in the release of NADP and 4,4-dimethyl-5a-cholesta-8,24-dien-3-b-ol. The latter reacts with hydrogen ion,oxygen and NADPH through a methylsterol monooxygenase resulting in the release of NADP, water and 4a-hydroxymethyl-4B-methyl-5a-cholesta-8,24-dien-3B-ol. The latter compound reacts with a hydrogen ion, water, and NADPH through a methylsterol monooxygenase resulting in the release of NADP, water and 4a-formyl-4b-methyl-5a-cholesta-8,24-dien-3B-ol. The latter reacts with oxygen, NADPH through methylsterol monooxygenase resulting in the release of water, NADP and 4B-methyl-4a-carboxy-cholesta-8,24-dien-3B-ol. The latter reacts with an NADP through c-3 sterol dehydrogenase resulting in the release of NADPH, carbon dioxide and 3-keto-4-methylzymosterol. The latter is reduced by NADPH through a 3-keto sterol reductase resulting in the release of NADP and 4a-methylzymosterol. The latter then reacts with hydrogen, oxygen and nadph through methylsterol monooxygenase resulting in the release of water, NADP and 4a-hydroxymethyl-5a-cholesta-8,24-dien-3B-ol. The latter reacts with water, hydrogen and NADPH through a methylsterol monooxygenase resulting in the release of water, NADP and 4a-formyl-5a-cholesta-8,24-dien-3B-ol. The latter reacts with oxygen and NADPH through methylsterol monooxygenase resulting in the release of water, NADP and 4a-carboxy-5a-cholesta-8,24-dien-3B-ol. The latter compound reacts with NADP through a C-3 sterol dehydrogenase resulting in the release of carbon dioxide, NADPH and 5a-cholesta-8,24-dien-3-one. The latter reacts with hydrogen ion and NADPH through a 3-keto sterol reductase resulting in the release of NADP and zymosterol. Zymosterol can either be used to create ergosterol starts with zymosterol reacting with S-adenosylmethionine through a sterol 24-c-methyltransferase resulting in the release of S-adenosylhomocysteine, hydrogen ion and fecosterol. Fecosterol reacts with C-8 sterol isomerase resulting in the release of episterol. Episterol reacts with oxygen, hydrogen ion and ferrocytochrome c through a C-5 sterol desaturase resulting in the release of ferricytochrome c, water and 5,7,24(28)-ergostatrienol. The latter reacts with hydrogen ion, oxygen, NADPH and c-22 sterol desaturase resulting in the release of water, NADP AND ERGOSTA-5,7,22,24(28)-tetraen-3-B-ol. The latter compound reacts with hydrogen ion and NADPH through a C-24 sterol reductase resulting in the release of NADP and ergosterol. Zymosterol reacts with C-8 sterol isomerase resulting in the release of 5a-cholesta-7,24-dien-3b-ol. The latter compound reacts with C-5 sterol desaturase resulting in the release of 7-dehydrodesmosterol. The latter is then converted spontaneously through desmosterol. Desmosterol is then spontaneously turned into cholesterol which can, in turn, react with an acyl-CoA spontaneously resulting in the release of coenzyme A and a cholesteryl ester.

References
PMID 7989303, PMID 9169875, PMID 24374639, PMID 9169872, PMID 14562106